fibronectin-binding protein B
KEGG ortholog K13733
Symbol: fnbB

Pathways:
  Bacterial invasion of epithelial cells (map05100)

References:
  Hauck CR and Ohlsen K. Sticky connections: extracellular matrix protein recognition and integrin-mediated cellular invasion by Staphylococcus aureus. Curr Opin Microbiol 9:5-11 (2006) PMID:16406780
